A compound

Properties:
  Formula: C25H34O9
  Exact mass: 478.2203
  Mol weight: 478.5321

Classification:
  Phytochemical compounds > Terpenoids > Triterpenoids (C30) > Dammarenes

The compound described above: Castelanone
KEGG compound C08755

Cross-references:
  CAS: 70424-54-3
  PubChem: 10948
  ChEBI: 3460
  KNApSAcK: C00003705
  3DMET: B02380
  NIKKAJI: J39.951E
